# ADRA1B-EEA1 complex, norepinephrine-stimulated

Organism: Homo sapiens
Source: CORUM
Cell line: HEK293 cells
Purification: fluorescent resonance energy transfer
Reference: PMID 25799564

The Rab GTPase family controls endocytosis, vesicular trafficking, and endosomal fusion. Among their properties is the differential distribution of its members on the surface of various organelles. In the endocytic pathway, Rab5 controls traffic from the plasma membrane to early endosomes, whereas Rab4 and Rab11 regulate rapid and slow recycling from early endosomes to the plasma membrane, respectively. Moreover, Rab7 and Rab9 regulate the traffic from late endosomes to lysosomes and recycling to the trans-Golgi. When alpha1B-adrenergic receptors were stimulated with noradrenaline (norepinephrine), the receptors interacted with proteins present in early endosomes, such as the early endosomes antigen 1, Rab5, Rab4, and Rab11 but not with late endosome markers, such as Rab9 and Rab7. In contrast, sphingosine 1-phosphate stimulation induced rapid and transient alpha1B-adrenergic receptor interaction of relatively small magnitude with Rab5 and a more pronounced and sustained one with Rab9; interaction was also observed with Rab7 (PMID: 25799564).

Subunits (2):
- ADRA1B (adrenoceptor alpha 1B): Alpha-1B adrenergic receptor
- EEA1 (early endosome antigen 1): Early endosome antigen 1

Synonyms: ADRA1B-EEA1 complex, noradrenalin-stimulated
Functions: endocytosis; G protein-coupled receptor signaling pathway; receptor internalization; adrenergic receptor signaling pathway
Drugs: Norepinephrine stimulated the interaction between the alpha1B-adrenergic receptor and early endosome antigen 1 (PMID: 25799564).
